# Deleted entry
EC 2.7.1.133
Class: Transferases > Transferring phosphorus-containing groups > Phosphotransferases with an alcohol group as acceptor

## Comment
* Deleted entry: inositol-trisphosphate 6-kinase. Now included with EC 2.7.1.134, inositol-tetrakisphosphate 1-kinase

## History
* EC 2.7.1.133 created 1990, deleted 2002
